# polyol transport system substrate-binding protein
KEGG ortholog K10227
Symbol: smoE, mtlE, mscE

Pathways
  ABC transporters (map02010)

Functional classification
  KEGG Orthology (KO) > Brite Hierarchies > Protein families: signaling and cellular processes > Transporters
  Transporters > ABC transporters, prokaryotic type > Saccharide, polyol, and lipid transporters > Putative sorbitol/mannitol transporter

Genes in model organisms
  Pseudomonas aeruginosa PAO1: PA2338

Cross-references
  COG: COG1653
  TC: 3.A.1.1.5 3.A.1.1.49

References
  Schneider E. ABC transporters catalyzing carbohydrate uptake. Res Microbiol 152:303-10 (2001) doi:10.1016/S0923-2508(01)01201-3
  Stein MA et al. Cloning, nucleotide sequence, and overexpression of smoS, a component of a novel operon encoding an ABC transporter and polyol dehydrogenases of Rhodobacter sphaeroides Si4. J Bacteriol 179:6335-40 (1997) PMID:9335280
